Gldc (MGI:MGI:1341155)
GO-CAM causal activity model. Organism: Mus musculus.

Annotated activities:
- Gldc has glycine dehydrogenase (decarboxylating) activity [PMID 10072599]
- Gldc acts causally upstream of or within glycine decarboxylation via glycine cleavage system [GO_REF:0000008]
- Gldc acts causally upstream of or within cellular response to leukemia inhibitory factor [PMID 20439489]
- Gldc has protein homodimerization activity [GO_REF:0000008]
Other statements:
- Gldc (located in mitochondrion) [PMID 18614015]
- glycine dehydrogenase (decarboxylating) activity